Pathway: putrescine biosynthesis via L-ornithine pathway
Organism: Paracoccidioides brasiliensis

Class: Amine and polyamine biosynthesis

Sub-pathway: putrescine from L-ornithine
Step 1 of 1: Ornithine decarboxylase, gene ODC, UniProt Q92445, EC 4.1.1.17
  L-ornithine + H(+) = putrescine + CO2 [RHEA:22964]
  Cofactors: pyridoxal 5'-phosphate
  Regulation: Inhibited by antizyme (AZ) OAZ1 in response to polyamine levels. AZ inhibits the assembly of the functional homodimer by binding to ODC monomers and targeting them for ubiquitin-independent proteolytic destruction by the 26S proteasome.
  Location: Cytoplasm
  Function: Catalyzes the first and rate-limiting step of polyamine biosynthesis that converts ornithine into putrescine, which is the precursor for the polyamines, spermidine and spermine. Polyamines are essential for cell proliferation and are implicated in cellular processes, ranging from DNA replication to apoptosis.
